Genome-scale mechanistic modeling of signaling pathways made easy: A bioconductor/cytoscape/web server framework for the analysis of omic data
Genome-scale mechanistic modeling of signaling pathways made easy: A bioconductor/cytoscape/web server framework for the analysis of omic data. Kinza Rian, et al. Comput Struct Biotechnol J. 2021;19:2968-2978. PMC8170118, F3

Pathways showing signaling circuits differentially activated. Effector nodes and functions affected have been enhanced for clarity. Blue arrows indicate down-activation and red arrows up-activation A) Estrogen receptor (ER) pathway; B) Focal adhesion pathway (hsa04510). (For interpretation of the references to colour in this figure legend, the reader is referred to the web version of this article.)

Automatic matches of the figure's words to Homo sapiens gene names (unchecked): FOS, ZYX, VCL, ACTN4, TLN1, CCND1, BCL2, APP
